Pathway figure: A model for transcriptional regulation by the pheromone response pathway
Paper: Positive roles for negative regulators in the mating response of yeast. John R Houser, et al. Mol Syst Biol. 2012;8:586-586. PMC3397415, F2

Caption: A model for transcriptional regulation by the pheromone response pathway. The elements of the pathway considered in the simple model are indicated in red. Components of the pathway leading to filamentation gene transcription are indicated in orange. Black arrows indicate transitions between the depicted complexes. Blue arrows indicate transitions that are accelerated by ppFus3-dependent phosphorylation. Green arrows indicate positive feedback loops, resulting in transcription of more Ste12 or Tec1. The empty set φ indicates component degradation.
